Kinetic measurements of one enzymatic reaction
Bacillus subtilis: enzyme, thiO (O31616). Source: Glycine oxidase from Bacillus subtilis: role of histidine 244 and methionine 261 (PMID 17573175).
  forward direction

Reaction: 2-Butenoate + Glycine oxidase <-> Enzyme-ligand complex (SABIO-RK)